MNXR179588: RXN66-20-(NADP)

Reaction: NADP(+) + 4alpha-hydroxymethyl-5alpha-cholest-8-en-3beta-ol = O2 + 4alpha-methyl-5alpha-cholest-8-en-3beta-ol + NADPH
Not balanced or not checked.

The same reaction in each source database:
- ModelSEED rxn31024 (RXN66-20-(NADP); reac_1223): NADPH + O2 + 4alpha-methyl-cholesta-8-enol = NADP + 4alpha-hydroxymethyl-5alpha-cholesta-8-en-3beta-ol
